Rotenone
Bos taurus, Comparative Toxicogenomics Database, MeSH D012402

Rotenone affects the expression of protein:
- HMOX1 (PMID 19131585)

Interactions in context:
- Rotenone inhibits the reaction [[ALB protein binds to Oleic Acid] which results in increased chemical synthesis of Reactive Oxygen Species] (PMID 16837928)
- Rotenone inhibits the reaction [[ALB protein binds to Oleic Acid] which results in increased expression of IL6 protein] (PMID 16837928)

Effects on cell and tissue processes:
- Rotenone results in decreased mitochondrial electron transport, NADH to ubiquinone, in Mitochondria, Heart, Submitochondrial Particles (PMID 9282833)
- Cyclosporine promotes the reaction [Rotenone results in increased superoxide anion generation], in Aorta, Endothelial Cells, Cells, Cultured (PMID 20106845)
- Rotenone results in increased superoxide anion generation, in Aorta, Endothelial Cells, Cells, Cultured (PMID 20106845)
